# DOCK11
Organism: Homo sapiens
Identifier: Q5JSL3
Protein name: Dedicator of cytokinesis protein 11

Regulation collected from pathway and interaction resources:
- ATM (Serine-protein kinase ATM) acts on DOCK11 [SPIKE; PMID 17525332]
- MYC (Myc proto-oncogene protein) inhibits DOCK11 [SPIKE; PMID 17093053]
- AR (Androgen receptor) regulates transcription of DOCK11 [HTRIdb; PMID 20610535]
- FOXP3 (Forkhead box protein P3) regulates transcription of DOCK11 [HTRIdb; PMID 20554955]

Intercellular roles and location: intracellular, transmembrane